Caption: Divergent evolutionary pathways of breast cancer progression. Genomic and transcriptomic data in combination with morphological and immunohistochemical data stratify the majority of breast cancers into a “low-grade-like” molecular pathway and a “high-grade-like” molecular pathway. The low-grade-like pathway (left hand side) is characterized by recurrent chromosomal loss of 16q, gains of 1q, a low-grade-like gene expression signature, and the expression of estrogen and progesterone receptors (ER+ and PR+). The progression (vertical arrows) along this pathway (green rectangles) culminates with the formation of low and intermediate grade invasive ductal, (LG IDC and IG IDC) and invasive lobular carcinomas including both the classic (ILC) and the pleomorphic variant (pILC). The tumors arising from the low grade pathway are classified as luminal consisting of a continuum of gene expression frequently associated with the absence (luminal A) or presence of HER2 expression (luminal B). The vast majority of ILCs and pILCs and their precursors cluster together within the luminal subtype. The high grade-like gene expression molecular pathway (right hand side) is characterized by recurrent gain of 11q13 (+11q13), loss of 13q (13q−), expression of a high-grade-like gene expression signature, amplification of 17q12 (17q12AMP), and lack of estrogen and progesterone receptors expression (ER− and PR−). The progression along this pathway (red rectangles) includes intermediate and high grade ductal carcinomas that are stratified as HER2, or basal-like, depending on the expression/amplification of HER2. The molecular apocrine subtype, characterized by the lack of ER expression and presence of AR expression, arises from the high grade pathway. The model also depicts intra-pathway tumor grade progression (horizontal arrows). Abbreviations: ALH (atypical lobular hyperplasia), LCIS (lobular carcinoma in situ), pALH (pleomorphic atypical lobular hyperplasia), pLCIS (pleomorphic lobular carcinoma in situ), FEA (flat epithelial atypia), ADH (atypical ductal hyperplasia), Basal (basal-like), mApocrine (molecular Apocrine). +/− HER2 in which the “–”sign is bold indicates that the majority of tumors in the pathway lack HER2 overexpression. (This figure is adapted from [] ).
Paper: The Molecular Pathology of Breast Cancer Progression. Alessandro Bombonati, et al. J Pathol. ;223(2):307-317. PMC3069504, Figure 3
Pathway figure: Divergent evolutionary pathways of breast cancer progression
